FLII (Homo sapiens): relations recorded in Comparative Toxicogenomics Database

FLII is affected by 2,2',4,4'-Tetrabromodiphenyl ether [PMID 31675489]; 2,4,6-tribromophenol [PMID 31675489]; 2,4-dibromophenyl 2,4,6-tribromophenyl ether [PMID 31675489]; 2-methylcholine [PMID 21179406]; 3,3',5,5'-tetrabromobisphenol A [PMID 31675489]; Bisphenol B [PMID 34186270]; FR900359 [PMID 37730182]; Selenium [PMID 19244175]; Vitamin E [PMID 19244175]; acetylsalicylic acid [PMID 15928584]; acrolein [PMID 32699268]; aflatoxin B1 [PMID 27153756]; all-trans-retinoic acid [PMID 33167477]; alpha-pinene [PMID 32699268]; aristolochic acid A [PMID 33212167]; benzo[a]pyrene [PMID 27901495, 32717239]; bisphenol A [PMID 21786754, 29275510, 30816183, 30903817, 31675489, 32528016 and 3 more]; bisphenol F [PMID 31601247, 34186270]; cisplatin [PMID 21858171]; cobalt dichloride [PMID 19376846]; cyclosporin A [PMID 20106945, 25562108]; diazinon [PMID 22964155]; dicrotophos [PMID 28302478]; doxorubicin [PMID 29803840]; fulvestrant [PMID 31601247].
FLII is affected by ivermectin [PMID 32959892]; ozone [PMID 32699268]; piroxicam [PMID 21858171]; sodium arsenite [PMID 30528433]; sunitinib [PMID 31533062]; valproic acid [PMID 25979313, 29154799]; volatile organic compound [PMID 32699268].